# L-beta-Phenylalanine
KEGG compound C20487
Also called: (R)-3-Amino-3-phenylpropanoate; (3R)-beta-Phenylalanine; (R)-3-Amino-3-phenylpropanoic acid

Properties
Formula: C9H11NO2
Exact mass: 165.079
Mol weight: 165.1891

Reactions
L-Phenylalanine <=> L-beta-Phenylalanine (R10286, EC 5.4.3.10)
ATP + L-beta-Phenylalanine + CoA <=> AMP + Diphosphate + beta-Phenylalanoyl-CoA (R13496, EC 6.2.1.78)
ATP + L-beta-Phenylalanine <=> Diphosphate + (3R)-beta-Phenylalanineadenylate (R13497, EC 6.2.1.78)

Pathways
Diterpenoid biosynthesis (map00904)
Biosynthesis of secondary metabolites (map01110)

Cross-references
PubChem: 163312224
